Pathway figure: KEAP1-NRF2 pathway is altered in human lung cancers.Schematic of KEAP1-NRF2 pathway under homeostatic conditions (left), oxidative conditions (center) or synergistic conditions, for example in a cancer cell (right)
Paper: PMC6133308
Possible Homo sapiens genes, matched automatically to the figure's text: GSK3B, CUL3, MAF, KEAP1
